Reaction: N-(octanoyl)-L-homoserine = N-octanoyl-L-Homoserine lactone + H2O
Mass and charge balanced.

The same reaction in each source database:
- MetaCyc: VAI-1-2 + H2O => H+ + N-(octanoyl)-L-homoserine
- SABIO-RK: H2O + N-Octanoyl-L-homoserine lactone = N-Octanoyl-L-homoserine
- ModelSEED: H2O + AI-1-2 (Vibrio fischeri) = H+ + N-(octanoyl)-L-homoserine

Names: Quorum-quenching N-acyl-homoserine lactonase; RXN-10052.c; quorum-quenching N-acyl-homoserine lactonase
EC numbers: 3.1.1.81 (quorum-quenching N-acyl-homoserine lactonase)
Source identifiers: MetaCyc RXN-10052, SABIO-RK 13609, ModelSEED rxn17790
MetaNetX MNXR116296
